UvrY regulon
Escherichia coli K-12 MG1655, RegulonDB 14.5

The protein belongs to the LuxR/UhpA family. This regulator participates in controlling several genes involved in the DNA repair system and carbon metabolism. UvrY has been shown to be the cognate response regulator for the BarA sensor protein. UvrY phosphorylated at the conserved Asp54 residue is the active form . Z nucleotides [ZMP (5-aminoimidazole-4-carboxamide-1-beta-D-ribofuranosyl 5-monophosphate) and/or ZTP (5-aminoimidazole-4-carboxamide-1-beta-D-ribofuranosyl 5-triphosphate)] can act as direct phosphodonors to UvrY in vivo, activating it in a BarA-independent manner . UvrY requires the presence of IHF for binding to csrB but not csrC. The genes regulated by this two-component sytem have yet to be identified. The signal the system responds to is also not known, but may be associated with hydrogen peroxide-mediated stress . However, it has been reported that UvrY is phosphorylated at the transition from the exponential to stationary phase of growth (OD600 1.3) . Only two targets of UvrY were found in a Genomic SELEX screening; they are located upstream of the genes csrB and csrC .

Encoded by: uvrY
Also called: YecB; UvrY; UvrY response regulator
Active forms: DNA-binding transcriptional activator UvrY-phosphorylated
Regulator type: transcription factor
Targets: 6 genes (6 activated, 0 repressed, 0 both)
Sequences: binding site in capitals, flanks in lower case

Regulated transcription units and genes:
- ydeP (promoter ydePp, sigma70): ydeP, putative oxidoreductase YdeP
    activator when phosphorylated; strong evidence (binding of purified proteins; gene expression analysis). PMID 26010043
- uhpTU (promoter uhpTp, sigma70): uhpT, hexose-6-phosphate:phosphate antiporter; uhpU, small RNA UhpU
    activator when phosphorylated; strong evidence (binding of purified proteins; gene expression analysis). PMID 26010043
- csrB (promoter csrBp, sigma70): csrB, small regulatory RNA CsrB
    activator when phosphorylated, site cccatctggtTGTGAGAGATCTCTTACAgactctgtag at -183.0 from the transcription start; strong evidence (binding of purified proteins; gene expression analysis; high-throughput genomic selex-chip evidence). PMID 26673755, 33318202, 34220787
- csrC (promoter csrCp): csrC, small regulatory RNA CsrC
    activator when phosphorylated, site ccatacgcttTGTGAGACATTGCCGATAgtctttatgc at -159.0 from the transcription start; strong evidence (binding of purified proteins; gene expression analysis). PMID 26673755
- luxS (promoter luxSp2): luxS, S-ribosylhomocysteine lyase
    activator when phosphorylated; strong evidence (binding of purified proteins; gene expression analysis). PMID 27362507
